Emiglitate (JAN/INN)
KEGG drug D09779

Properties:
  Formula: C17H25NO7
  Exact mass: 355.1631
  Mol weight: 355.38

Efficacy:
  Antidiabetic, alpha-Glucosidase inhibitor

Targets:
  GAA
  GANC
  MGAM

Pathways of the targets:
  Galactose metabolism (hsa00052)
  Carbohydrate digestion and absorption (hsa04973)

Interactions:
  Drug interaction

Class:
  Antidiabetic agent
  DG02044  Hypoglycemic agent
  DG01663  alpha-Glucosidase inhibitor

Classification:
  Drug groups > Antidiabetic agent > DG02044  Hypoglycemic agent > DG01663  alpha-Glucosidase inhibitor
  Target-based classification of drugs > Enzymes > Hydrolases (EC3) > Glycosidases > GAA
  Target-based classification of drugs > Enzymes > Hydrolases (EC3) > Glycosidases > GANC
  Target-based classification of drugs > Enzymes > Hydrolases (EC3) > Glycosidases > MGAM

Cross-references:
  CAS: 80879-63-6
  PubChem: 124490519
  ChEBI: 230574
  LigandBox: D09779
